MNXR101984: Nitrite transport in via proton symport, reversible

Reaction: PMF [side 1] + nitrite [side 1] = PMF [side 2] + nitrite [side 2]
Mass and charge balanced. Transport between compartments.
Compounds:
- PMF (MNXM01; mnx:PMF), H, charge 1, SMILES [H+]
- nitrite (MNXM107; chebi:16301), NO2, charge -1, SMILES O=N[O-]

The same reaction in each source database:
- BiGG NO2t2r (Nitrite transport in via proton symport, reversible): H+ [cytosol] + Nitrite [cytosol] = H+ [extracellular] + Nitrite [extracellular]
- BiGG NO2t2rpp (Nitrite transport in via proton symport, reversible (periplasm)): H+ [cytosol] + Nitrite [cytosol] = H+ [periplasm] + Nitrite [periplasm]
- ModelSEED rxn05625 (nitrite transport in via proton symport, reversible; NO2t2r; nitrite transport in via proton symport): H+ [outside] + Nitrite [outside] = H+ [inside] + Nitrite [inside]
- ModelSEED rxn08998 (nitrite transport in via proton symport, reversible (periplasm); NO2t2rpp; nitrite transport in via proton symport; nitrite transport in via proton symport, reversible): H+ [outside] + Nitrite [outside] = H+ [inside] + Nitrite [inside]
- VMH NO2t2: h [extracellular] + Nitrite [extracellular] => h [cytosol] + Nitrite [cytosol]
- VMH NO2t2pp: h [periplasm] + Nitrite [periplasm] => h [cytosol] + Nitrite [cytosol]
- VMH NO2t2r: h [extracellular] + Nitrite [extracellular] => h [cytosol] + Nitrite [cytosol]
- VMH NO2t2rpp: h [periplasm] + Nitrite [periplasm] => h [cytosol] + Nitrite [cytosol]
- VMH NO2te: h [extracellular] + Nitrite [extracellular] => h [cytosol] + Nitrite [cytosol]
